A compound

[Properties]
Formula: C15H10O13S2
Exact mass: 461.9563
Mol weight: 462.37

[Reactions]
3'-Phosphoadenylyl sulfate + Quercetin 3-sulfate <=> Adenosine 3',5'-bisphosphate + this compound (R02633, EC 2.8.2.27)
this compound + 3'-Phosphoadenylyl sulfate <=> Quercetin 3,4',7-trissulfate + Adenosine 3',5'-bisphosphate (R06809, EC 2.8.2.28)

[Pathways]
Flavone and flavonol biosynthesis (map00944)

[Classification]
Lipids > PK  Polyketides > PK12 Flavonoids > PK1211 Flavones and Flavonols
Phytochemical compounds > Flavonoids > Flavonoids > Flavonols

Name of this compound: Quercetin 3,4'-bissulfate
KEGG compound C01156

[Cross-references]
PubChem: 4384
LIPIDMAPS: LMPK12112309
KNApSAcK: C00004961
NIKKAJI: J2.731.658A
